Glycosphingolipid biosynthesis - ganglio series (pathway)

ModelSEED model template for Gram-negative bacteria, version 7. Each reaction is followed by the functional roles that bring it into a model.

UDP-N-acetyl-D-galactosamine + LacCer <=> UDP + GA2 (rxn02494; conditional)
UDP-galactose + GA2 <=> UDP + CPD-19631 (rxn03461; conditional)
CMP-N-acetylneuraminate + GD1a <=> CMP + H+ + GT1a (rxn03184; conditional)
UDP-N-acetyl-D-galactosamine + GD3 <=> UDP + GD2 (rxn03459; conditional)
UDP-galactose + GD2 <=> UDP + GD1b (rxn03460; conditional)
CMP-N-acetylneuraminate + GD1b <=> CMP + H+ + GT1b (rxn03466; conditional)